Protein phosphorylation

Organism: Plasmodium falciparum 3D7
Source: Malaria Parasite Metabolic Pathways (MPMP)

Roles in the map and the genes that fill them:
- calcium-dependent protein kinase 6: PF3D7_1122800
- FHA domain-containing protein: PF3D7_0909700 (FHA domain protein, putative)
- FHA domain-containing protein: PF3D7_1133700 (FHA domain-containing protein, putative)
- FHA domain-containing protein: PF3D7_1307800 (centrosomal protein cep170, putative)
- FHA domain-containing protein: PF3D7_1344300 (zinc finger protein, putative)
- kinase-related protein pkrp: PF3D7_0311400
- Leucine carboxyl methyltransferase SBI1: PF3D7_1439700 (leucine carboxyl methyltransferase, putative)
- leucine-rich repeat protein: PF3D7_1427900
- Methylated Phosphoprotein phosphatase: PF3D7_0925400 (protein phosphatase-beta)
- Methylated Phosphoprotein phosphatase: PF3D7_0927700 (serine/threonine protein phosphatase 4, putative)
- Non methylated Phosphoprotein phosphatase: PF3D7_0925400 (protein phosphatase-beta)
- Non methylated Phosphoprotein phosphatase: PF3D7_0927700 (serine/threonine protein phosphatase 4, putative)
- Phosphoprotein phosphatase: PF3D7_0314400 (serine/threonine protein phosphatase 6, putative)
- Phosphoprotein phosphatase: PF3D7_0410300 (protein phosphatase PPM1, putative)
- Phosphoprotein phosphatase: PF3D7_0520100 (protein phosphatase PPM9, putative)
- Phosphoprotein phosphatase: PF3D7_0802800 (serine/threonine protein phosphatase 2B catalytic subunit A)
- Phosphoprotein phosphatase: PF3D7_0810300 (protein phosphatase PPM5, putative)
- Phosphoprotein phosphatase: PF3D7_0810500 (protein phosphatase PPM7, putative)
- Phosphoprotein phosphatase: PF3D7_1018200 (serine/threonine protein phosphatase 8, putative)
- Phosphoprotein phosphatase: PF3D7_1135100 (protein phosphatase PPM8, putative)
- Phosphoprotein phosphatase: PF3D7_1138500 (protein phosphatase 2C protein phosphatase PPM2)
- Phosphoprotein phosphatase: PF3D7_1206000 (shewanella-like protein phosphatase 2)
- Phosphoprotein phosphatase: PF3D7_1249300 (protein phosphatase PPM4, putative)
- Phosphoprotein phosphatase: PF3D7_1309200 (protein phosphatase PPM6, putative)
- Phosphoprotein phosphatase: PF3D7_1355500 (serine/threonine protein phosphatase 5)
- Phosphoprotein phosphatase: PF3D7_1403900 (serine/threonine protein phosphatase cpped1)
- Phosphoprotein phosphatase: PF3D7_1409600 (histidine phosphatase, putative)
- Phosphoprotein phosphatase: PF3D7_1414400 (serine/threonine protein phosphatase PP1)
- Phosphoprotein phosphatase: PF3D7_1423300 (serine/threonine protein phosphatase 7)
- Phosphoprotein phosphatase: PF3D7_1455000 (protein phosphatase PPM3, putative)
- Phosphoprotein phosphatase: PF3D7_1464600 (serine/threonine protein phosphatase uis2, putative)
- Phosphoprotein phosphatase: PF3D7_1466100 (protein phosphatase containing kelch-like domains)
- Phosphoprotein phosphatase: PF3D7_1469200 (shewanella-like protein phosphatase 1, putative)
- Protein kinase: PF3D7_0102600 (serine/threonine protein kinase, FIKK family); PF3D7_0301200 (serine/threonine protein kinase, FIKK family); PF3D7_0424500 (serine/threonine protein kinase, FIKK family); PF3D7_0424700 (serine/threonine protein kinase, FIKK family); PF3D7_0500900 (serine/threonine protein kinase, FIKK family); PF3D7_0726200 (serine/threonine protein kinase, FIKK family); PF3D7_0805700 (serine/threonine protein kinase, FIKK family); PF3D7_0902000 (serine/threonine protein kinase, FIKK family); PF3D7_0902100 (serine/threonine protein kinase, FIKK family); PF3D7_0902200 (serine/threonine protein kinase, FIKK family); PF3D7_0902300 (serine/threonine protein kinase, FIKK family); PF3D7_0902400 (serine/threonine protein kinase, FIKK family); PF3D7_0902500 (serine/threonine protein kinase, FIKK family); PF3D7_0902600 (serine/threonine protein kinase, FIKK family); PF3D7_1016400 (serine/threonine protein kinase, FIKK family); PF3D7_1039000 (serine/threonine protein kinase, FIKK family); PF3D7_1149300 (serine/threonine protein kinase, FIKK family); PF3D7_1200800 (serine/threonine protein kinase, FIKK family)
- Protein kinase: PF3D7_0107600 (eukaryotic translation initiation factor 2-alpha kinase 2)
- Protein kinase: PF3D7_0203100 (protein kinase, putative); PF3D7_0724600 (protein kinase, putative); PF3D7_0926300 (protein kinase, putative); PF3D7_1428500 (protein kinase, putative); PF3D7_1433900 (protein kinase, putative)
- Protein kinase: PF3D7_0211700 (tyrosine kinase-like protein, putative)
- Protein kinase: PF3D7_0213400 (protein kinase 7)
- Protein kinase: PF3D7_0214600 (serine/threonine protein kinase stk2, putative)
- Protein kinase: PF3D7_0302100 (serine/threonine protein kinase); PF3D7_1443000 (serine/threonine protein kinase)
- Protein kinase: PF3D7_0309200 (serine/threonine protein kinase ark2, putative)
- Protein kinase: PF3D7_0312400 (glycogen synthase kinase 3)
- Protein kinase: PF3D7_0420100 (serine/threonine protein kinase RIO2)
- Protein kinase: PF3D7_0525900 (NIMA related kinase 2)
- Protein kinase: PF3D7_0605300 (erine/threonine protein kinase ark1)
- Protein kinase: PF3D7_0704500 (serine/threonine protein kinase, putative); PF3D7_0928800 (serine/threonine protein kinase, putative); PF3D7_1145200 (serine/threonine protein kinase, putative); PF3D7_1148000 (serine/threonine protein kinase, putative); PF3D7_1247500 (serine/threonine protein kinase, putative); PF3D7_1338900 (serine/threonine protein kinase, putative); PF3D7_1441300 (serine/threonine protein kinase, putative)
- Protein kinase: PF3D7_0718100 (exported serine/threonine protein kinase)
- Protein kinase: PF3D7_0719200 (NIMA related kinase 4)
- Protein kinase: PF3D7_0731400 (serine/threonine protein kinase, FIKK family, pseudogene); PF3D7_1476400 (serine/threonine protein kinase, FIKK family, pseudogene)
- Protein kinase: PF3D7_0821100 (protein kinase 1)
- Protein kinase: PF3D7_1103700 (casein kinase II beta chain); PF3D7_1342400 (casein kinase II beta chain)
- Protein kinase: PF3D7_1108400 (casein kinase 2, alpha subunit)
- Protein kinase: PF3D7_1114700 (cyclin-dependent-like kinase clk3)
- Protein kinase: PF3D7_1121900 (3-phosphoinositide-dependent protein kinase 1)
- Protein kinase: PF3D7_1136500 (casein kinase 1)
- Protein kinase: PF3D7_1201600 (NIMA related kinase 3)
- Protein kinase: PF3D7_1228300 (NIMA related kinase 1)
- Protein kinase: PF3D7_1230900 (serine/threonine protein kinase RIO1, putative)
- Protein kinase: PF3D7_1246900 (RAC-beta serine/threonine protein kinase)
- Protein kinase: PF3D7_1356800 (serine/threonine protein kinase ark3, putative)
- Protein kinase: PF3D7_1445400 (protein serine/threonine kinase-1)
- Protein phosphatase inhibitor: PF3D7_0320000 (protein phosphatase inhibitor 2)
- Protein phosphatase inhibitor: PF3D7_1031700 (protein phosphatase inhibitor 3)
- protein phosphatase PPM10, putative: PF3D7_1009600 (protein phosphatase ppm10, putative)
- protein phosphatase PPM11, putative: PF3D7_1208900 (protein phosphatase ppm11, putative)
- Protein tyrosine kinase: PF3D7_0623800 (tyrosine kinase-like protein, putative)
- Protein tyrosine kinase: PF3D7_1121300 (tyrosine kinase-like protein)
- Protein-tyrosine-phosphatase: PF3D7_0309000 (dual specificity protein phosphatase)
- Protein-tyrosine-phosphatase: PF3D7_1113100 (protein tyrosine phosphatase)
- Protein-tyrosine-phosphatase: PF3D7_1331600 (3-hydroxyacyl-coa dehydratase deh)
- Protein-tyrosine-phosphatase: PF3D7_1455100 (protein tyrosine phosphatase, putative)
- PTPA, serine/threonine protein phosphatase 2A activator: PF3D7_1430100 (serine/threonine protein phosphatase 2A activator)
- serine/threonine protein kinase PK9: PF3D7_1315100
- snf1-related serine/threonine protein kinase kin: PF3D7_1454300

Category: Biochemistry > Post-translational - Single amino acid modification
